MNXR168349: reaction in the MetaNetX namespace

Reaction: dodecanoyl-CoA + 2 malonyl-CoA + 2 H(+) = 2 CO2 + 4-hydroxy-6-undecylpyran-2-one + 3 CoA
Mass and charge balanced.
EC numbers: 2.3.1

The same reaction in each source database:
- Rhea 43460: dodecanoyl-CoA + 2 malonyl-CoA + 2 H(+) = 4-hydroxy-6-undecylpyran-2-one + 2 CO2 + 3 CoA
- SABIO-RK 15608: 2 Malonyl-CoA + Lauroyl-CoA = 3 Coenzyme A + 2 CO2 + Lauroyl triketide pyrone
